A KEGG ortholog group

Pathways
  Fat digestion and absorption (map04975)
  Vitamin digestion and absorption (map04977)
  Cholesterol metabolism (map04979)
  Lipid and atherosclerosis (map05417)

Diseases
  Familial hypercholesterolemia (H00155)
  Familial hypobetalipoproteinemia (H01270)
  Atherosclerosis (H02505)

Functional classification
  KEGG Orthology (KO) > Brite Hierarchies > Protein families: signaling and cellular processes > Exosome
  KEGG Orthology (KO) > Brite Hierarchies > Protein families: signaling and cellular processes > Glycosaminoglycan binding proteins
  Exosome > Exosomal proteins > Exosomal proteins of other cancer cells
  Glycosaminoglycan binding proteins > Heparan sulfate / Heparin > Others

Name of this ortholog: apolipoprotein B
KEGG ortholog K14462
Symbol: APOB

Genes in model organisms
  Homo sapiens (human): APOB
  Mus musculus (house mouse): Apob
  Rattus norvegicus (rat): Apob
  Danio rerio (zebrafish): apoba

Cross-references
  GO: 0120020

References
  Davidson NO and Shelness GS. APOLIPOPROTEIN B: mRNA editing, lipoprotein assembly, and presecretory degradation. Annu Rev Nutr 20:169-93 (2000) doi:10.1146/annurev.nutr.20.1.169
  Knott TJ et al. Complete cDNA and derived protein sequence of human apolipoprotein B-100. Nucleic Acids Res 14:7501-3 (1986) PMID:3763409
